Pathway figure: ERK5 Signalling and Resistance to ERK1/2 Pathway Therapeutics: The Path Less Travelled?
Paper: ERK5 Signalling and Resistance to ERK1/2 Pathway Therapeutics: The Path Less Travelled?. Simon J. Cook, et al. Front Cell Dev Biol. 2022;10:839997. PMC9315226, F5

Caption: Paradoxical activation of the ERK5 C-terminal TAD function by ERK5i and ERK5 PROTACS as a potential solution. (A) All ERK5i tested to date, including XMD8-92, XMD17-109, XMD17-26, AX15836, compound 46, compound 34b, and BAY-885 (and represented by orange circle) have been shown to bind to the ERK5 kinase domain and cause a conformational change that leads to the exposure of the NLS, nuclear localisation, and paradoxical activation of the C-terminal TAD, albeit to varying degrees (; ). This is seen with AX15836, compound 46, and BAY-885 as well as XMD8-92 so it is unrelated to BRD4 activity. The fact that this is seen at doses that inhibit ERK5 kinase activity indicates that this is a kinase-independent activity of ERK5 and is consistent with kinase independent biological effects of ERK5 (). (B) Since ERK5 possesses both kinase-dependent and -independent functions and the latter are not targeted by conventional ERK5 kinase inhibitors, other approaches are required to fully inhibit the various biochemical functions of ERK5. One attractive approach is to a develop proteolysis targeting chimeras (PROTAC) in which a potent, selective ERK5 ligand (represented by orange circle) is linked to an E3 ubiquitin ligase recruiting ligand (represented by green circle), resulting in the poly-ubiquitylation and degradation of ERK5. This approach will ablate all ERK5 functions including catalytic activities, allosteric regulatory sites, scaffolding or protein-protein interaction sites and the TAD function. The availability of potent and selective ERK5i (AX15836, compound 46, compound 34b, and BAY-885) may allow the relatively rapid development and testing of an ERK5 PROTAC.
